Category: Pelizaeus-Merzbacher Disease, Transitional
Organism: Homo sapiens
Source: DisGeNet, disease

Members (2):
1. LMNB1, PLP1